Pathway figure: Schematic diagram showing the potential mechanism of HT in the D-gal-induced POI model (by www
Paper: Hydroxytyrosol Enhances the Nrf2/HO-1 Signalling Pathway to Inhibit Oxidative Stress and Apoptosis and Improve Premature Ovarian Insufficiency In Vitro and In Vivo. Shilin Zhang, et al. Int J Mol Sci. 2026 Jun;27(11). PMC13256742, F9
Text mining of the figure suggests these Homo sapiens genes: KEAP1, BAX, AMH
Text mining of the figure suggests these Mus musculus genes: oh, Keap1, Bax, Amh

Caption: A schematic diagram showing the potential mechanism of HT in the D-gal-induced POI model (by www.figdraw.com [accessed 18 May 2026]). HT treatment may alleviate oxidative stress and granulosa cell apoptosis in D-gal-induced POI, potentially through modulation of the Nrf2/HO-1 signalling pathway, thereby contributing to the restoration of ovarian function
